Tbc1d20 (MGI:MGI:1914481)
GO-CAM causal activity model. Organism: Mus musculus.

Annotated activities:
- Tbc1d20 acts causally upstream of or within lens development in camera-type eye [PMID 24239381]
- Tbc1d20 acts causally upstream of or within male gonad development [PMID 24239381]
- Tbc1d20 acts causally upstream of or within lens fiber cell morphogenesis [PMID 24239381]
- Tbc1d20 acts causally upstream of or within Golgi organization [PMID 24239381]
- Tbc1d20 acts causally upstream of or within camera-type eye development [PMID 14757819]
- Tbc1d20 acts causally upstream of or within spermatogenesis [PMID 14757819]
- Tbc1d20 acts causally upstream of or within seminiferous tubule development [PMID 24239381]
- Tbc1d20 acts causally upstream of or within acrosome assembly [PMID 24239381]
- Tbc1d20 acts causally upstream of or within lipid droplet organization [PMID 24239381]